LIPG (lipase, endothelial)
Signalling relations curated in SPIKE. Organism: Homo sapiens.

- Interacts with: EXOSC5 (Y2H) [PMID 17145710]